Text mining of the figure suggests these Homo sapiens genes: HPR, CAT, PXN, MAL, MT-CYB

Caption: APX, ascorbate peroxidase; CAT, catalase; CPR, cytochrome p450 reductase; DECR, 2,4-dienoyl-CoA reductase; DHAR, dehydroascorbate reductase; GO, glycolate oxidase; HPR, hydroxypyruvate reductase; IBA, Indole-3-butyric acid; IDH, isocitrate dehydrogenase; JA, jasmonic acid; MDH, malate dehydrogenase; MDHAR, monodehydroascorbate reductase; NADK3, NAD kinase; OPC8, 3-oxo-2(2′[Z]-pentenyl)-cyclopentane-1-octanoic acid; OPR, oxophytodienoate-reductase; oxPPP, oxidative pentose phosphate pathway; PXN, peroxisomal nicotinamide adenine dinucleotide carrier; SO, sulphite oxidase; SOD, superoxide dismutase; UQ, ubiquinone; XO, xanthine oxidase
Paper: Move over endosymbionts, peroxisomes pass electrons too. Berkley J. Walker, et al. Biochem Soc Trans. 2025 Oct;NA(NA). PMC12599240, F1
Pathway figure: Peroxisomal electron flows
